Organism: Paenarthrobacter aurescens (strain TC1)

Sub-pathway: L-leucine from 3-methyl-2-oxobutanoate
Step 1 of 4: 2-isopropylmalate synthase, gene leuA (AAur_2225), UniProt A1R6V4, EC 2.3.3.13
  3-methyl-2-oxobutanoate + acetyl-CoA + H2O = (2S)-2-isopropylmalate + CoA + H(+) [RHEA:21524]
  Cofactors: Mg(2+)
  Location: Cytoplasm
  Function: Catalyzes the condensation of the acetyl group of acetyl-CoA with 3-methyl-2-oxobutanoate (2-ketoisovalerate) to form 3-carboxy-3-hydroxy-4-methylpentanoate (2-isopropylmalate).
  Evidence for the pathway: by sequence model
Step 2 of 4: 3-isopropylmalate dehydratase large subunit, gene leuC (AAur_2486), UniProt A1R7K0, EC 4.2.1.33
  (2R,3S)-3-isopropylmalate = (2S)-2-isopropylmalate [RHEA:32287]
  Cofactors: [4Fe-4S] cluster
  Function: Catalyzes the isomerization between 2-isopropylmalate and 3-isopropylmalate, via the formation of 2-isopropylmaleate.
  Evidence for the pathway: by sequence model
Step 2 of 4: 3-isopropylmalate dehydratase small subunit, gene leuD (AAur_2485), UniProt A1R7J9, EC 4.2.1.33
  (2R,3S)-3-isopropylmalate = (2S)-2-isopropylmalate [RHEA:32287]
  Function: Catalyzes the isomerization between 2-isopropylmalate and 3-isopropylmalate, via the formation of 2-isopropylmaleate.
  Evidence for the pathway: by sequence model

Pathway: L-leucine biosynthesis (amino-acid biosynthesis) in Paenarthrobacter aurescens (strain TC1).
